SynGO synapse annotation of Asic2
Organism: Mus musculus
Type: Gene Ontology causal activity model
Rationale: Figure 2: ASIC2a associates with PSD-95 through its PDZ-binding domain. Figure 3: PSD-95 increases ASIC2a in spines. Figure 5: Endogenous ASIC2 enriches in synaptosomes and coimmunoprecipitates with ASIC1. Figure 8: Eliminating ASIC2 decreases the density of dendritic spines. "We found that disrupting the ASIC2 gene reduced the density of synapses (Fig. 8A,B). The reduction was primarily due to a decrease in spine synapses, with no effect on the density of shaft synapses.". Experimental description: "Representative Western blots of total lysate (L) and synaptosomal fraction (S) of whole brain from wild-type and Myc-ASIC2a transgenic mice."

Annotated activities:
1. activity of Asic2 [PMID 19571134]
   part of: regulation of postsynapse assembly [PMID 19571134]

Gene products: Asic2